A biosynthetic gene cluster
Organism: Nocardia argentinensis (NCBI taxon 1311812)
Biosynthetic class: PKS, Type I (ketide length 20)
Locus: MH544245.1
Annotation: completeness unknown, quality questionable.

Genes, in cluster order
AXG22400.1 (60 aa, - strand): hypothetical protein
AXG22401.1 (103 aa, + strand): hypothetical protein
AXG22402.1 (1186 aa, - strand): DNA polymerase III subunit alpha. predicted role: other
ngnE (AXG22403.1; 259 aa, - strand): thioesterase. predicted role: biosynthetic, additional; domain order Thioesterase
ngnD (AXG22404.1; 152 aa, - strand): nuclear transport factor 2 family protein
ngnC (AXG22405.1; 3663 aa, - strand): type I polyketide synthase. predicted role: biosynthetic; domain order PKS_Docking_Nterm - PKS_KS(Modular-KS) - PKS_AT - PKS_DH - PKS_KR - ACP - PKS_KS(Modular-KS) - PKS_AT - PKS_DH - PKS_KR - PKS_PP - Thioesterase
ngnB (AXG22406.1; 4762 aa, - strand): type I polyketide synthase. predicted role: biosynthetic; domain order PKS_Docking_Nterm - PKS_KS(Modular-KS) - PKS_AT - PKS_KR - PKS_PP - PKS_KS(Modular-KS) - PKS_AT - PKS_KR - PKS_PP - PKS_KS(Modular-KS) - PKS_AT - PKS_DH - PKS_KR - ACP - PKS_Docking_Cterm
ngnA (AXG22407.1; 5961 aa, - strand): type I polyketide synthase. predicted role: biosynthetic; domain order PKS_KS(Hybrid-KS) - PKS_AT - PKS_PP - PKS_KS(Modular-KS) - PKS_AT - PKS_KR - ACP - PKS_KS(Modular-KS) - PKS_AT - PKS_DH - PKS_KR - PKS_PP - PKS_KS(Modular-KS) - PKS_AT - PKS_DH - PKS_KR - ACP - PKS_Docking_Cterm
ngnK (AXG22408.1; 348 aa, - strand): L-glyceraldehyde 3-phosphate reductase. predicted role: biosynthetic, additional
ngnP1 (AXG22409.1; 420 aa, + strand): cytochrome P450. predicted role: biosynthetic, additional; domains p450
ngnO2 (AXG22410.1; 421 aa, + strand): pristinamycin IIA synthase subunit A. predicted role: biosynthetic, additional
ngnO1 (AXG22411.1; 310 aa, + strand): LLM class flavin-dependent oxidoreductase. predicted role: biosynthetic, additional
ngnG (AXG22412.1; 280 aa, + strand): short-chain dehydrogenase. predicted role: biosynthetic, additional; domain order PKS_KR
ngnM (AXG22413.1; 278 aa, - strand): methyltransferase. predicted role: biosynthetic, additional; domain order oMT
ngnF (AXG22414.1; 65 aa, - strand): ferredoxin. predicted role: other
ngnP2 (AXG22415.1; 405 aa, - strand): Cytochrome P450. predicted role: biosynthetic, additional; domains p450
ngnO3 (AXG22416.1; 265 aa, + strand): Phytanoyl-CoA dioxygenase. predicted role: biosynthetic, additional; domains PhyH
ngnI (AXG22417.1; 308 aa, + strand): retinol dehydrogenase. predicted role: biosynthetic, additional; domain order PKS_KR
ngnJ (AXG22418.1; 315 aa, - strand): LysR family transcriptional regulator. predicted role: regulatory
ngnN5 (AXG22419.1; 91 aa, - strand): proline carrier protein. predicted role: biosynthetic, additional; domain order PP-binding
ngnN4 (AXG22420.1; 520 aa, - strand): proline adenyltransferase. predicted role: biosynthetic, additional; domain order AMP-binding
ngnN3 (AXG22421.1; 375 aa, - strand): prolyl carrier protein dehydrogenase. predicted role: biosynthetic, additional; domains Acyl-CoA_dh_N, Acyl-CoA_dh_M, Acyl-CoA_dh_1
ngnN2 (AXG22422.1; 325 aa, + strand): keto-acyl ACP-synthase. predicted role: biosynthetic; domains ksIII
AXG22423.1 (478 aa, + strand): peptidase M14
AXG22424.1 (362 aa, + strand): GGDEF domain-containing protein. predicted role: biosynthetic, additional
AXG22425.1 (179 aa, + strand): acetyl-CoA carboxylase biotin carboxyl carrier protein subunit

References: PMID 30867595

This cluster makes nargenicin A1, nargenicin A1 (MIBiG BGC0002024).

Compounds
nargenicin A1: also called CP-47, 444; C28H37NO8, 515.6030 Da; class Macrocyclic polyketide; moieties pyrrole, ether bridge; SMILES O=C2O[C@H]([C@H](O)C)[C@@H](\C=C(/C)[C@]51O[C@H]4[C@H](\C=C/[C@@H]1C[C@@H]2OC)[C@H]5[C@H](O)[C@H]([C@H]4OC(=O)c3ccc[nH]3)C)C; database ids pubchem:6326334
nargenicin A1: SMILES O=C2O[C@H]([C@H](O)C)[C@@H](\C=C(/C)[C@]51O[C@H]4[C@H](\C=C/[C@@H]1C[C@@H]2OC)[C@H]5[C@H](O)[C@H]([C@H]4OC(=O)c3ccc[nH]3)C)C